(Gal)1 (GlcA)1 (GlcN)1 (Man)1 (Cer)1
KEGG glycan G07244

[Properties]
* Mass: 661.6 (Cer)
* Composition: (Gal)1 (GlcA)1 (GlcN)1 (Man)1 (Cer)1

[Cross-references]
* CCSD
* GlyTouCan: G73708IA
* JCGGDB: JCGG-STR002432
